L-histidine biosynthesis in Yarrowia lipolytica (strain CLIB 122 / E 150) (Yeast) (Candida lipolytica)

Class: Amino-acid biosynthesis

Sub-pathway: L-histidine from 5-phospho-alpha-D-ribose 1-diphosphate
Step 1 of 9: ATP phosphoribosyltransferase, gene HIS1 (YALI0C05170g), UniProt Q99145, EC 2.4.2.17
  1-(5-phospho-beta-D-ribosyl)-ATP + diphosphate = 5-phospho-alpha-D-ribose 1-diphosphate + ATP [RHEA:18473]
  Location: Cytoplasm
  Function: Catalyzes the condensation of ATP and 5-phosphoribose 1-diphosphate to form N'-(5'-phosphoribosyl)-ATP (PR-ATP). Has a crucial role in the pathway because the rate of histidine biosynthesis seems to be controlled primarily by regulation of the enzymatic activity (By similarity).
Step 4 of 9: 1-(5-phosphoribosyl)-5-[(5-phosphoribosylamino)methylideneamino] imidazole-4-carboxamide isomerase, gene HIS6 (YALI0F05192g), UniProt Q6C2U0, EC 5.3.1.16
  1-(5-phospho-beta-D-ribosyl)-5-[(5-phospho-beta-D-ribosylamino)methylideneamino]imidazole-4-carboxamide = 5-[(5-phospho-1-deoxy-D-ribulos-1-ylimino)methylamino]-1-(5-phospho-beta-D-ribosyl)imidazole-4-carboxamide [RHEA:15469]
  Location: Cytoplasm
